EC 4.2.3.137: (E)-2-epi-beta-caryophyllene synthase (BRENDA)
Reaction: (2E,6E)-farnesyl diphosphate = (E)-2-epi-beta-caryophyllene + diphosphate
Class: Lyases > Carbon-oxygen lyases > Acting on phosphates
Synonyms: 2-epi-(E)-beta-caryophyllene synthase, SmMTPSL26

Protein:
- Selaginella moellendorffii [Li 2012]

Substrates and products:
- (2E,6E)-farnesyl diphosphate -> (E)-2-epi-beta-caryophyllene + diphosphate (enzyme shows sesquiterpene synthase activity in vitro. SmMTPSL26 produces three sesquiterpene products that are specific to this enzyme (2-epi-(E)-beta-caryophyllene and unidentified sesquiterpene). SmMTPSL26 does not show diterpene synthase activity); Selaginella moellendorffii [Li 2012]

Cloning:
- expressed in Escherichia coli; Selaginella moellendorffii [Li 2012]

Names used:
- SmMTPSL26; Selaginella moellendorffii [Li 2012]

References:
[Li 2012] Li, G.; K๖llner, T.; Yin, Y.; Jiang, Y.; Chen, H.; Xu, Y.; Gershenzon, J.; Pichersky, E.; Chen, F. Nonseed plant Selaginella moellendorfii has both seed plant and microbial types of terpene synthases (2012), Proc. Natl. Acad. Sci. USA, 109, 14711-14715.